Organism: Mesorhizobium japonicum (strain LMG 29417 / CECT 9101 / MAFF 303099) (Mesorhizobium loti (strain MAFF 303099))

Member: Uronate isomerase, gene uxaC (mll4056), UniProt Q98EW1, EC 5.3.1.12
  D-glucuronate = D-fructuronate [RHEA:13049]
  aldehydo-D-galacturonate = keto-D-tagaturonate [RHEA:27702]
  Evidence for the pathway: by sequence model
Member: Mannonate dehydratase, gene uxuA (mlr6866), UniProt Q987X5, EC 4.2.1.8
  D-mannonate = 2-dehydro-3-deoxy-D-gluconate + H2O [RHEA:20097]
  Cofactors: Fe(2+), Mn(2+)
  Evidence for the pathway: by sequence model

Pathway: pentose and glucuronate interconversion (carbohydrate metabolism) in Mesorhizobium japonicum (strain LMG 29417 / CECT 9101 / MAFF 303099) (Mesorhizobium loti (strain MAFF 303099)).
